A mathematical model (Severe acute respiratory syndrome coronavirus 2; Homo sapiens)

Compartments: Iran (size 1) NCIT:C16755

Species
- Susceptible: initial 7.88412e+07; NCIT:C171133
- Infected_strong_immune_system: initial 5060.4; NCIT:C171133
- Infected_weak_immune_system: initial 4487.6; NCIT:C171133
- Recovered: initial 4590

Reactions
1. Susceptible_to_Infected_I1: Susceptible => Infected_strong_immune_system
   modifier: Infected_weak_immune_system (raises the rate)
   rate = Iran * Rate_Law_for_reaction(tau, Susceptible, alpha, Infected_strong_immune_system, Infected_weak_immune_system)
   NCIT:C128320, NCIT:C171133
2. Susceptible_to_Infected_I2: Susceptible => Infected_weak_immune_system
   modifier: Infected_strong_immune_system (raises the rate)
   rate = Iran * Rate_Law_for_reaction_1(alpha, tau, Susceptible, Infected_strong_immune_system, Infected_weak_immune_system)
   NCIT:C128320, NCIT:C171133
3. Infected_I1_to_Recovered: Infected_strong_immune_system => Recovered
   rate = Iran * gamma_1 * Infected_strong_immune_system
   NCIT:C25746
4. Infected_I2_to_Recovered: Infected_weak_immune_system => Recovered
   rate = Iran * gamma_2 * Infected_weak_immune_system
   NCIT:C25746
5. Infected_I2_to_Deceased: Infected_weak_immune_system => (nothing)
   rate = Iran * mu * Infected_weak_immune_system
   NCIT:C28554

Functions
- Rate_Law_for_reaction(tau, S, alpha, I1, I2) = tau * S * alpha * (I1 + I2)
- Rate_Law_for_reaction_1(alpha, tau, S, I1, I2) = (1 - alpha) * tau * S * (I1 + I2)

Parameters
alpha = 0.55; gamma_1 = 0.1; gamma_2 = 0.061; tau = 2e-09; mu = 0.02; Lockdown_start = 19; Lockdown_end = 33

Events
- Lockdown: when Lockdown_start < time and time < Lockdown_end, set tau = 2e-09 * exp((-alpha) * time)
- After_Lockdown: when time > Lockdown_end, set tau = 1.47e-09

This is Ghanbari2020 - forecasting the second wave of COVID-19 in Iran (BioModels BIOMD0000000976).

Organism: Severe acute respiratory syndrome coronavirus 2; Homo sapiens
Publication: PMID 32834656
Annotated as: DOID:0080600

One of the common misconceptions about COVID-19 disease is to assume that we will not see a recurrence after the first wave of the disease has subsided. This completely wrong perception causes people to disregard the necessary protocols and engage in some misbehavior, such as routine socializing or holiday travel. These conditions will put double pressure on the medical staff and endanger the lives of many people around the world. In this research, we are interested in analyzing the existing data to predict the number of infected people in the second wave of out-breaking COVID-19 in Iran. For this purpose, a model is proposed. The mathematical analysis corresponded to the model is also included in this paper. Based on proposed numerical simulations, several scenarios of progress of COVID-19 corresponding to the second wave of the disease in the coming months, will be discussed. We predict that the second wave of will be most severe than the first one. From the results, improving the recovery rate of people with weak immune systems via appropriate medical incentives is resulted as one of the most effective prescriptions to prevent the widespread unbridled outbreak of the second wave of COVID-19.